C1y-C1y:O2x+*-*+O2x:C1b+C1z-C1x+C1d; O1a-O2x:*-C1y:C1y-C1y; O2x-O1a:C1y-*:C1z-C1d
KEGG reaction class RC03136 (atom-type changes at the reaction centre, the different atoms and the matched atoms)

Substrate-product pairs:
- 14,15-Epoxyemindole SB / Paspaline

Reactions:
- 14,15-Epoxyemindole SB <=> Paspaline (R10353)

Pathways:
- Indole diterpene alkaloid biosynthesis (rn00403)
- Metabolic pathways (rn01100)
- Biosynthesis of secondary metabolites (rn01110)

Orthologs:
- paspaline synthase (K18387)
